GNB1 (guanine nucleotide binding protein (G protein), beta polypeptide 1)
Signalling relations curated in SPIKE. Organism: Homo sapiens.

- Member of: G-beta proteins (family)
- Upstream: ATM regulates (effect not stated) GNB1 by phosphorylation [Matsuoka 2007, PMID 17525332]
- Interacts with: MCC (Y2H) [PMID 17145710]; GNA12 (IP) [PMID 16189514]; DISC1 (Y2H) [PMID 17145710]; RACK1 (IP) [PMID 16189514]; GNG10 (IP) [PMID 16189514]; GNGT1 [PMID 10360181]; GNG7 (IP) [PMID 16189514]; RIPK3 (Y2H) [PMID 14743216, 17145710]; GNAS (IP) [PMID 16189514]; MAP3K3 (Y2H) [PMID 14743216, 17145710]; MTNR1A (Y2H) [PMID 17145710]